Relations of Homo sapiens COL17A1 in Comparative Toxicogenomics Database, through Pathway Commons
Gene-to-gene relations here were derived automatically, often by joining two papers through a shared chemical. They need not mean that one gene acts on the other.

COL17A1 has its expression controlled by TGFB1 [PMID 30165855].
COL17A1 is affected by 17beta-estradiol [PMID 30165855]; 5-aza-2'-deoxycytidine [PMID 21856257]; 9-cis-retinoic acid [PMID 15982314]; Aflatoxin B2 alpha [PMID 30157460]; Arsenic [PMID 25304211]; ML-7 [PMID 14691950]; N(alpha)-methyl-L-tryptophan [PMID 31054353]; Resveratrol [PMID 23557933]; Y-27632 [PMID 14691950]; acrolein [PMID 32699268]; aflatoxin B1 [PMID 22100608]; all-trans-retinoic acid [PMID 15982314]; alpha-pinene [PMID 32699268]; aristolochic acid A [PMID 33212167]; benzo[a]pyrene [PMID 23735875, 27195522, 27901495, 30157460, 32234424]; benzo[e]pyrene [PMID 30157460]; beta-naphthoflavone [PMID 32858204]; bis(2-ethylhexyl) phthalate [PMID 31163220]; butan-1-ol [PMID 29432896]; calcitriol [PMID 26485663]; chloropicrin [PMID 26352163, 28476498]; cisplatin [PMID 20705681, 27392435]; ethanol [PMID 29432896]; hydroquinone O-beta-D-glucopyranoside [PMID 17103032]; isotretinoin [PMID 15982314].
COL17A1 is affected by kojic acid [PMID 16595896]; methapyrilene [PMID 30157460]; nitrogen oxide [PMID 28843141]; ozone [PMID 32699268]; paclitaxel [PMID 20705681]; perfluorobutyric acid [PMID 36251517]; perfluorooctanoic acid [PMID 36251517]; silicon dioxide [PMID 25895662]; silver molecular entity [PMID 29703973]; temozolomide [PMID 31758290]; volatile organic compound [PMID 32699268].